MNXR112903: alcohol:azurin oxidoreductase

Reaction: an aldehyde + 2 Reduced azurin = Primary alcohol + 2 Oxidized azurin
Not balanced or not checked.
Compounds:
- an aldehyde (MNXM277; chebi:17478), CHO*, charge 0, SMILES [*]C=O
- Reduced azurin (MNXM734752; keggC:C05358)
- Primary alcohol (MNXM730356; keggC:C00226), CH3O*, charge 0, SMILES [*]CO
- Oxidized azurin (MNXM731168; keggC:C05357)
EC numbers: 1.1.9.1 (alcohol dehydrogenase (azurin))

The same reaction in each source database:
- KEGG R09480 (alcohol:azurin oxidoreductase): Primary alcohol + 2 Oxidized azurin <=> Aldehyde + 2 Reduced azurin + 2 H+
